fat-1, Protein FAT-1 (Caenorhabditis elegans)
=============================================

Lipid-related gene in the LIPID MAPS Proteome Database (LMP007805). Gene ID 178291. UniProt Q9NEQ0.

Synonyms: CELE_Y67H2A.8
Alternate names: Protein FAT-1
EC Number: 1.14.19.-
Function: Omega-3 fatty acid desaturase that acts on a range of substrates. Catalyzes the desaturation of linolenic acid (18:2n- 6), dihomo-gamma-linoleic acid (DHGLA) (20:3n-6), and arachidonic acid (20:4n-6), to generate gamma linolenic acid (18:3n-3), eicosatetraenoic acid (20:4n-3) and eicosapentaenoic acid (20:5n- 3) respectively. Although the enzyme has been suggested to act on glycerolipids, the precise nature of the fatty acid substrate is unknown. {ECO:0000269 PubMed:11972048, ECO:0000269 PubMed:14765186, ECO:0000269 PubMed:9037020}.
Pathway: Lipid metabolism; polyunsaturated fatty acid biosynthesis. {ECO:0000269 PubMed:11972048, ECO:0000269 PubMed:14765186, ECO:0000269 PubMed:9037020}.
Similarity: Belongs to the fatty acid desaturase family. {ECO:0000305}.
Subcellular Location: Membrane {ECO:0000305}; Multi-pass membrane protein {ECO:0000305}.
KEGG pathways: Biosynthesis of unsaturated fatty acids; Fatty acid metabolism
GO function: omega-3 fatty acid desaturase activity (IMP)
GO process: unsaturated fatty acid biosynthetic process (IMP)
GO component: integral component of membrane (IEA)
Domains: Fatty acid desaturase, type 1